Compound: NAD+ (part 4 of 4)
KEGG compound C00003

Reactions
6-Phospho-D-gluconate + NAD+ <=> D-Ribulose 5-phosphate + CO2 + NADH + H+ (R10221, EC 1.1.1.343, 1.1.1.351)
(R)-2-Hydroxyacid + NAD+ <=> 2-Oxo acid + NADH + H+ (R10222, EC 1.1.1.345)
S-(Hydroxymethyl)mycothiol + NAD+ + H2O <=> Formate + Mycothiol + NADH + H+ (R10301, EC 1.1.1.306)
Geraniol + NAD+ <=> Geranial + NADH + H+ (R10308, EC 1.1.1.347)
(1'S,5'S)-5'-Hydroxyaverantin + NAD+ <=> 5'-Oxoaverantin + NADH + H+ (R10310, EC 1.1.1.352)
(1'S,5'R)-5'-Hydroxyaverantin + NAD+ <=> 5'-Oxoaverantin + NADH + H+ (R10311, EC 1.1.1.352)
2,3-Bis-(O-phytanyl)-sn-glycerol 1-phosphate + 8 NAD+ <=> 2,3-Bis-(O-geranylgeranyl)-sn-glycerol 1-phosphate + 8 NADH + 8 H+ (R10325, EC 1.3.1.101)
5,6,7,8-Tetrahydromethanopterin + NAD+ <=> 7,8-Dihydromethanopterin + NADH + H+ (R10332, EC 1.5.1.47)
(2E,6E)-Farnesol + NAD+ <=> 2-trans,6-trans-Farnesal + NADH + H+ (R10412, EC 1.1.1.354)
Hydrogen sulfide + NAD+ <=> Sulfur + NADH + H+ (R10419, EC 1.8.1.18)
GDP-beta-L-colitose + NAD+ <=> GDP-4-dehydro-3,6-dideoxy-alpha-D-mannose + NADH + H+ (R10420, EC 1.1.1.356)
3alpha-Hydroxysteroid + NAD+ <=> 3-Oxosteroid + NADH + H+ (R10422, EC 1.1.1.213, 1.1.1.357)
Aldopyranose + NAD+ <=> Aldono-1,5-lactone + NADH + H+ (R10428, EC 1.1.1.359)
dTDP-4-oxo-5-C-methyl-L-rhamnose + NADH + H+ <=> dTDP-5-dimethyl-L-lyxose + NAD+ (R10459, EC 1.1.1.-)
2-Heptyl-4(1H)-quinolone + NADH + H+ + Oxygen <=> 2-Heptyl-3-hydroxy-quinolone + NAD+ + H2O (R10467, EC 1.14.13.182)
3-Benzylmalic acid + NAD+ <=> 2-Oxo-4-phenylbutyric acid + CO2 + NADH + H+ (R10502, EC 1.1.1.-)
meso-2,3-Butanediol + NAD+ <=> (S)-Acetoin + NADH + H+ (R10504, EC 1.1.1.-)
meso-2,3-Butanediol + NAD+ <=> (R)-Acetoin + NADH + H+ (R10505, EC 1.1.1.-)
2 NADH + 2 H+ + Oxygen <=> 2 NAD+ + 2 H2O (R10517, EC 1.6.3.2, 1.6.3.4)
D-Glucose 6-phosphate + NAD+ <=> 3-Dehydro-D-glucose 6-phosphate + NADH + H+ (R10519, EC 1.1.1.361)
D-Glucose 6-phosphate + NAD+ <=> D-Glucono-1,5-lactone 6-phosphate + NADH + H+ (R10520, EC 1.1.1.363, 1.1.1.388)
L-Galactonate + NAD+ <=> D-Galacturonate + NADH + H+ (R10565, EC 1.1.1.-)
NAD+ <=> Cyclic ADP-ribose + Nicotinamide + H+ (R10629, EC 3.2.2.6)
NAD+ + Histone N6-acetyl-L-lysine + H2O <=> Nicotinamide + Histone-L-lysine + O-Acetyl-ADP-ribose + H+ (R10633, EC 2.3.1.286)
NAD+ + Protein N6-acetyl-L-lysine + H2O <=> Nicotinamide + Protein lysine + O-Acetyl-ADP-ribose + H+ (R10634, EC 2.3.1.286)
alpha-NADH + H+ + Oxygen <=> NAD+ + Hydrogen peroxide (R10635, EC 1.6.3.5)
NAD+ + Glycine + [Protein]-L-cysteine <=> ADP-5-ethyl-4-methylthiazole-2-carboxylate + Nicotinamide + [Protein]-dehydroalanine + 3 H2O (R10685, EC 2.4.2.60)
2-Dehydro-3-deoxy-L-fuconate + NAD+ <=> 2,4-Diketo-3-deoxy-L-fuconate + NADH + H+ (R10690, EC 1.1.1.434, 1.1.1.-)
Propane + NADH + H+ + Oxygen <=> Propan-2-ol + NAD+ + H2O (R10702, EC 1.14.13.227)
Propan-2-ol + NAD+ <=> Acetone + NADH + H+ (R10703, EC 1.1.1.-)
(S)-Lactaldehyde + NAD+ <=> Methylglyoxal + NADH + H+ (R10715, EC 1.1.1.6)
Propane-1,2-diol + NAD+ <=> Hydroxyacetone + NADH + H+ (R10717, EC 1.1.1.6)
Methylglyoxal + NADH + H+ <=> Hydroxyacetone + NAD+ (R10718, EC 1.1.1.-)
(2S)-2,3-Dihydroxypropane-1-sulfonate + NAD+ <=> (2S)-3-Sulfolactaldehyde + NADH + H+ (R10719, EC 1.1.1.373)
3-Hexenal + NADH + H+ <=> 3-Hexenol + NAD+ (R10783, EC 1.1.1.1)
UDP-N-acetyl-alpha-D-glucosamine + NAD+ <=> UDP-2-acetamido-3-dehydro-2-deoxy-alpha-D-glucopyranose + NADH + H+ (R10785, EC 1.1.1.374)
L-Ornithine + NADH + H+ + Oxygen <=> N5-Hydroxy-L-ornithine + NAD+ + H2O (R10790, EC 1.14.13.196)
Dihydrosanguinarine + NAD+ <=> Sanguinarine + NADH + H+ (R10798, EC 1.3.1.107)
Dihydrochelirubine + NAD+ <=> Chelirubine + NADH + H+ (R10800, EC 1.3.1.107)
D-Galacturonate + NAD+ <=> D-Galactaro-1,5-lactone + NADH + H+ (R10841, EC 1.1.1.203)
D-Glucuronate + NAD+ <=> D-Glucaro-1,5-lactone + NADH + H+ (R10842, EC 1.1.1.203)
L-Gulonate + NAD+ <=> D-Fructuronate + NADH + H+ (R10848, EC 1.1.1.380)
D-Glyceraldehyde 3-phosphate + NAD+ + H2O <=> 3-Phospho-D-glycerate + NADH + H+ (R10860, EC 1.2.1.90)
3,6-Anhydro-alpha-L-galactopyranose + NAD+ + H2O <=> 3,6-Anhydro-L-galactonate + NADH + H+ (R10861, EC 1.2.1.92)
beta-D-Glucose 6-phosphate + NAD+ <=> D-Glucono-1,5-lactone 6-phosphate + NADH + H+ (R10907, EC 1.1.1.363, 1.1.1.388)
(R)-2,3-Dihydroxy-3-methylbutanoate + NAD+ <=> (S)-2-Acetolactate + NADH + H+ (R10916, EC 1.1.1.382, 1.1.1.383)
L-Dihydroanticapsin + NAD+ <=> L-Anticapsin + NADH + H+ (R10917, EC 1.1.1.385)
(R)-Ipsdienol + NAD+ <=> Ipsdienone + NADH + H+ (R10918, EC 1.1.1.386)
5-Hydroxypentanoate + NAD+ <=> 5-Oxopentanoate + NADH + H+ (R10981, EC 1.1.1.-)
L-Serine + NAD+ <=> 2-Aminomalonate semialdehyde + NADH + H+ (R10985, EC 1.1.1.387)
L-Serine + NAD+ <=> Aminoacetaldehyde + CO2 + NADH + H+ (R10986, EC 1.1.1.387)
L-Rhamnose + NAD+ <=> L-Rhamnono-1,4-lactone + NADH + H+ (R10995, EC 1.1.1.378)
Cholesterol + Oxygen + NADH + H+ <=> 7-Dehydrocholesterol + NAD+ + 2 H2O (R11007, EC 1.14.19.21)
(R)-5,6-Dihydrothymine + NAD+ <=> Thymine + NADH + H+ (R11026, EC 1.3.1.1)
5-Guanidino-2-oxopentanoate + NADH + H+ + Ammonia <=> L-Arginine + NAD+ + H2O (R11031, EC 1.4.1.25)
2-Dehydro-3-deoxy-L-galactonate + NAD+ <=> (4S)-4,6-Dihydroxy-2,5-dioxohexanoate + NADH + H+ (R11035, EC 1.1.1.389)
Sulfoquinovose + NAD+ <=> 6-Deoxy-6-sulfo-D-glucono-1,5-lactone + NADH + H+ (R11036, EC 1.1.1.390)
2-Hydroxybenzoyl-CoA + NADH + H+ + Oxygen <=> Gentisyl-CoA + NAD+ + H2O (R11056, EC 1.14.13.209)
(3E)-3-[(1R,5R,6S)-5-Hydroxy-7-oxabicyclo[4.1.0]heptan-2-ylidene]-2-oxopropanoate + NADH + H+ <=> 3-[(1R,2S,5R,6S)-5-Hydroxy-7-oxabicyclo[4.1.0]heptan-2-yl]-2-oxopropanoate + NAD+ (R11067)
2,6-Dichloro-p-benzoquinone + NADH + H+ <=> 2,6-Dichlorohydroquinone + NAD+ (R11091)
2,5-Dichloro-p-benzoquinone + NADH + H+ <=> 2,5-Dichlorohydroquinone + NAD+ (R11092)
5-Chloro-2-hydroxy-p-benzoquinone + NADH + H+ <=> 5-Chloro-1,2,4-trihydroxybenzene + NAD+ (R11093)
Chromopyrrolate + 2 Oxygen + 2 NADH + 3 H+ <=> K-252c + 2 CO2 + 3 H2O + 2 NAD+ (R11121, EC 1.13.12.-)
Isolithocholate + NAD+ <=> 3-Oxo-5beta-cholanate + NADH + H+ (R11144, EC 1.1.1.391)
3,4-Dihydroxy-2-methy-4-[(2E,6E)-farnesyl]-3,4-dihydroquinoline 1-oxide + NAD+ <=> 4-Hydroxy-2-methyl-3-oxo-4-[(2E,6E)-farnesyl]-3,4-dihydroquinoline 1-oxide + NADH + H+ (R11147, EC 1.1.1.394)
Aurachin B + NAD+ + H2O <=> 4-Hydroxy-2-methyl-3-oxo-4-[(2E,6E)-farnesyl]-3,4-dihydroquinoline 1-oxide + NADH + H+ (R11149, EC 1.1.1.394)
4-Methyl-5-nitrocatechol + NADH + Oxygen + H+ <=> 2-Hydroxy-5-methylquinone + NAD+ + Nitrite + H2O (R11150, EC 1.14.13.210)
Rifampicin + NADH + Oxygen + H+ <=> 2-Hydroxy-2,27-secorifampicin + NAD+ + H2O (R11151, EC 1.14.13.211)
1,3,7-Trimethyluric acid + NADH + H+ + Oxygen <=> 1,3,7-Trimethyl-5-hydroxyisourate + NAD+ + H2O (R11153, EC 1.14.13.212)
Protoasukamycin + NADH + H+ + Oxygen <=> 4-Hydroxyprotoasukamycin + NAD+ + H2O (R11155, EC 1.14.13.215)
Asperlicin C + NADH + H+ + Oxygen <=> Asperlicin E + NAD+ + H2O (R11156, EC 1.14.13.216)
Protodeoxyviolaceinic acid + NADH + H+ + Oxygen <=> Protoviolaceinic acid + NAD+ + H2O (R11158, EC 1.14.13.217)
Dibenzothiophene-5,5-dioxide + Reduced FMN + Oxygen + NADH <=> 2'-Hydroxybiphenyl-2-sulfinate + FMN + H2O + NAD+ + H+ (R11164, EC 1.14.14.22)
4-Hydroxyisophthalate + Oxygen + NADH + H+ <=> 3,4-Dihydroxybenzoate + H2O + NAD+ + CO2 (R11197, EC 1.14.13.-)
(S)-2,3,4,5-Tetrahydropyridine-2-carboxylate + NAD+ + 2 H2O <=> L-2-Aminoadipate + NADH + H+ (R11231, EC 1.2.1.31)
5-epi-Valiolone 7-phosphate + NADH + H+ <=> 5-epi-Valiolol 7-phosphate + NAD+ (R11243, EC 1.1.1.-)
Ribostamycin + NAD+ <=> 3''-Oxoribostamycin + NADH + H+ (R11265, EC 1.1.1.-)
Gentamicin A2 + NAD+ <=> 3''-Oxogentamicin A2 + NADH + H+ (R11290, EC 1.1.1.-)
(2S,3R)-2-Hydroxy-3-(indol-3-yl)butanoate + NAD+ <=> (R)-3-(Indol-3-yl)-2-oxobutyrate + NADH + H+ (R11336, EC 1.1.1.397)
(R)-2-Hydroxyglutarate + NAD+ <=> 2-Oxoglutarate + NADH + H+ (R11337, EC 1.1.1.399)
2-Methylpropane-1,2-diol + NAD+ <=> 2-Hydroxy-2-methylpropanal + NADH + H+ (R11338, EC 1.1.1.400)
2-Dehydro-3-deoxy-L-rhamnonate + NAD+ <=> 2,4-Diketo-3-deoxy-L-fuconate + NADH + H+ (R11339, EC 1.1.1.401)
D-Threitol + NAD+ <=> D-Erythrulose + NADH + H+ (R11342, EC 1.1.1.403)
5-Methylphenazine-1-carboxylate + NADH + Oxygen <=> Pyocyanine + NAD+ + CO2 + H2O (R11346, EC 1.14.13.218)
Resorcinol + NADH + H+ + Oxygen <=> Benzene-1,2,4-triol + NAD+ + H2O (R11347, EC 1.14.13.220)
2-Hydroxy-2-methylpropanal + NAD+ + H2O <=> 2-Hydroxy-2-methylpropanoate + NADH + H+ (R11350, EC 1.2.1.98)
Protoviolaceinic acid + Oxygen + NADH + H+ <=> Violaceinic acid + NAD+ + H2O (R11373, EC 1.14.13.224)
Protodeoxyviolaceinic acid + Oxygen + NADH + H+ <=> Deoxyviolaceinic acid + NAD+ + H2O (R11374, EC 1.14.13.224)
Aurachin C + NADH + H+ + Oxygen <=> 4-Hydroxy-2-methyl-3-oxo-4-[(2E,6E)-farnesyl]-3,4-dihydroquinoline 1-oxide + NAD+ + H2O (R11382, EC 1.14.13.222)
Aurachin C + NADH + H+ + Oxygen <=> Aurachin C epoxide + NAD+ + H2O (R11384, EC 1.14.13.222)
3-Hydroxy-4-methylanthranilyl-[aryl-carrier protein] + NADH + H+ + Oxygen <=> 3,5-Dihydroxy-4-methylanthranilyl-[aryl-carrier protein] + NAD+ + H2O (R11424, EC 1.14.13.223)
Butane + NADH + H+ + Oxygen <=> 1-Butanol + NAD+ + H2O (R11448, EC 1.14.13.230)
dTDP-glucose + 2 NAD+ + H2O <=> dTDP-D-glucuronate + 2 NADH + 2 H+ (R11471, EC 1.1.1.-)
dTDP-D-glucuronate + NAD+ <=> dTDP-4-oxo-alpha-D-xylose + CO2 + NADH + H+ (R11472, EC 1.1.1.-)
1,2-Dihydro-beta-NAD + H+ + Oxygen <=> NAD+ + Hydrogen peroxide (R11504, EC 1.6.3.5)
1,6-Dihydro-beta-NAD + H+ + Oxygen <=> NAD+ + Hydrogen peroxide (R11505, EC 1.6.3.5)
Phenazine-1-carboxylate + NADH + Oxygen + H+ <=> 1-Hydroxyphenazine + NAD+ + CO2 + H2O (R11578, EC 1.14.13.218)
Tetrachlorohydroquinone + NAD+ <=> Chloranil + NADH + H+ (R11585, EC 1.1.1.404)
Galactitol + NAD+ <=> L-Tagatose + NADH + H+ (R11637, EC 1.1.1.406)
D-Altritol + NAD+ <=> D-Tagatose + NADH + H+ (R11638, EC 1.1.1.407)
N-[(2S)-2-Amino-2-carboxyethyl]-L-glutamate + NAD+ + H2O <=> 2-Oxoglutarate + L-2,3-Diaminopropanoate + NADH + H+ (R11655, EC 1.5.1.51)
4-Keto-2-undecylpyrroline + NADH + H+ <=> 2-Undecylpyrrole + NAD+ + H2O (R11666)
4-Hydroxy-2,2'-bipyrrole-5-methanol + NAD+ <=> 4-Hydroxy-2,2'-bipyrrole-5-carbaldehyde + NADH + H+ (R11669)
Dihydrocaffeoyl-CoA + 2 NAD+ + 2 Reduced ferredoxin <=> Caffeoyl-CoA + 2 NADH + 2 Oxidized ferredoxin (R11674, EC 1.3.1.108)
Butanoyl-CoA + 2 NAD+ + 2 Reduced ferredoxin <=> Crotonoyl-CoA + 2 NADH + 2 Oxidized ferredoxin (R11675, EC 1.3.1.109)
Lactate + 2 NAD+ + 2 Reduced ferredoxin <=> Pyruvate + 2 NADH + 2 Oxidized ferredoxin (R11676, EC 1.1.1.436)
(2S)-3-Sulfolactaldehyde + NAD+ + H2O <=> (S)-3-Sulfolactate + NADH + H+ (R11677, EC 1.2.1.97)
Narcotoline hemiacetal + NAD+ <=> Narcotoline + NADH + H+ (R11696, EC 1.1.1.415)
4-Phospho-D-threonate + NAD+ <=> Glycerone phosphate + NADH + CO2 + H+ (R11724, EC 1.1.1.408)
4-Phospho-D-erythronate + NAD+ <=> Glycerone phosphate + CO2 + NADH + H+ (R11726, EC 1.1.1.409)
Indole-3-acetate + NADH + H+ + Oxygen <=> (2-Hydroxy-1H-indol-3-yl)acetate + NAD+ + H2O (R11730, EC 1.14.13.235)
2,5-Dioxopentanoate + NAD+ + H2O <=> 2-Oxoglutarate + NADH + H+ (R11768, EC 1.2.1.-)
2,4,6/3,5-Pentahydroxycyclohexanone + NAD+ <=> 3-Dehydro-scyllo-inosose + NADH + H+ (R11770, EC 1.1.1.-)
2 Formate + NAD+ + 2 Oxidized ferredoxin <=> 2 CO2 + NADH + H+ + 2 Reduced ferredoxin (R11818, EC 1.17.1.11)
L-Carnitine + NADH + H+ + Oxygen <=> (3R)-3-Hydroxy-4-oxobutanoate + Trimethylamine + NAD+ + H2O (R11875, EC 1.14.13.239)
2 4-Sulfanylbutanoate + NAD+ <=> 4,4'-Disulfanediyldibutanoate + NADH + H+ (R11876, EC 1.8.1.20)
Vinyl chloride + NADH + H+ + Oxygen <=> Chloroethylene oxide + NAD+ + H2O (R11901, EC 1.14.13.69)
Isonicotinoyl radical + NAD+ <=> Isonicotinoyl-NAD adduct (R11907)
Ubiquinone + NADH + H+ + 4 H+ <=> Ubiquinol + NAD+ + 4 H+ (R11945, EC 7.1.1.2)
cis-3-[2,2-Dichloro-1-(4-chlorophenyl)vinyl]-6-chlorocyclohexa-3,5-diene-1,2-diol + NAD+ <=> 1,1-Dichloro-2-(dihydroxy-4'-chlorophenyl)-2-(4'-chlorophenyl)ethylene + NADH + H+ (R12025, EC 1.3.1.-)
NAD+ + Glycine + Hydrogen sulfide <=> Nicotinamide + ADP-5-ethyl-4-methylthiazole-2-carboxylate + 3 H2O (R12026, EC 2.4.2.59)
Anthranilate + N,N-Dimethyl-1,4-phenylenediamine + 2 NAD+ <=> Methyl red + 2 NADH + 2 H+ (R12035, EC 1.7.1.17)
Aurachin B + NADH + H+ + Oxygen <=> Aurachin B epoxide + NAD+ + H2O (R12053, EC 1.14.13.-)
3-Oxocholan-24-oyl-CoA + NAD+ <=> 3-Oxochol-4-en-24-oyl-CoA + NADH + H+ (R12105, EC 1.3.1.114)
3-Oxochol-4-en-24-oyl-CoA + NAD+ <=> 3-Oxochola-4,6-dien-24-oyl-CoA + NADH + H+ (R12106, EC 1.3.1.114)
12alpha-Hydroxy-3-oxocholan-24-oyl-CoA + NAD+ <=> 12alpha-Hydroxy-3-oxochol-4-en-24-oyl-CoA + NADH + H+ (R12107, EC 1.3.1.114)
12alpha-Hydroxy-3-oxochol-4-en-24-oyl-CoA + NAD+ <=> 12alpha-Hydroxy-3-oxochola-4,6-dien-24-oyl-CoA + NADH + H+ (R12108, EC 1.3.1.114)
7alpha,12alpha-Dihydroxy-3-oxochol-24-oyl-CoA + NAD+ <=> 7alpha,12alpha-Dihydroxy-3-oxochol-4-en-24-oyl-CoA + NADH + H+ (R12109, EC 1.3.1.115)
7alpha-Hydroxy-3-oxochol-24-oyl-CoA + NAD+ <=> 7alpha-Hydroxy-3-oxochol-4-en-24-oyl-CoA + NADH + H+ (R12110, EC 1.3.1.115)
7beta-Hydroxy-3-oxochol-24-oyl-CoA + NAD+ <=> 7beta-Hydroxy-3-oxochol-4-en-24-oyl-CoA + NADH + H+ (R12111, EC 1.3.1.116)
L-Galactonate + NAD+ <=> D-Tagaturonate + NADH + H+ (R12146, EC 1.1.1.414)
5-Aminopentanal + NAD+ + H2O <=> 5-Aminopentanoate + NADH + H+ (R12215, EC 1.2.1.19)
Meromycolyl-[acyl-carrier protein] + NAD+ <=> trans-Delta2-Meromycolyl-[acyl-carrier protein] + NADH + H+ (R12236, EC 1.3.1.118)
(R)-(Indol-3-yl)lactate + NAD+ <=> Indolepyruvate + NADH + H+ (R12256, EC 1.1.1.110)
Isopyridoxal + NAD+ + H2O <=> 3-Hydroxy-4-hydroxymethyl-2-methylpyridine-5-carboxylate + NADH + H+ (R12265, EC 1.2.1.102)
Dimethyl sulfide + NADH + H+ + Oxygen <=> Dimethyl sulfoxide + NAD+ + H2O (R12319, EC 1.14.13.245)
Dimethyl sulfoxide + NADH + H+ + Oxygen <=> Dimethyl sulfone + NAD+ + H2O (R12320, EC 1.14.13.245)
Acetyl-CoA + n Malonyl-CoA + n NADPH + n NADH + 2n H+ <=> Long-chain acyl-CoA + n CoA + n CO2 + n NADP+ + n NAD+ + n H2O (R12328, EC 2.3.1.-)
6 Malonyl-CoA + 5 NADPH + NADH + 6 H+ <=> (2E,5S,6E,8E,10E)-5-Hydroxydodeca-2,6,8,10-tetraenal + 6 CoA + 5 NADP+ + NAD+ + 6 CO2 + 4 H2O (R12337, EC 2.3.1.281)
3beta-Hydroxy-4,4-dimethylsteroid + NADH + H+ + Oxygen <=> 3beta-Hydroxy-4beta-hydroxymethyl-4alpha-methylsteroid + NAD+ + H2O (R12357, EC 1.14.13.246)
3beta-Hydroxy-4beta-hydroxymethyl-4alpha-methylsteroid + NADH + H+ + Oxygen <=> 3beta-Hydroxy-4beta-formyl-4alpha-methylsteroid + NAD+ + 2 H2O (R12358, EC 1.14.13.246)
3beta-Hydroxy-4beta-formyl-4alpha-methylsteroid + NADH + H+ + Oxygen <=> 3beta-Hydroxy-4alpha-methylsteroid-4beta-carboxylate + NAD+ + H2O (R12359, EC 1.14.13.246)
3beta-Hydroxy-4,4-dimethylsteroid + 3 NADH + 3 H+ + 3 Oxygen <=> 3beta-Hydroxy-4alpha-methylsteroid-4beta-carboxylate + 3 NAD+ + 4 H2O (R12360, EC 1.14.13.246)
3beta-Hydroxy-4alpha-methylsteroid-4beta-carboxylate + NAD+ <=> 4alpha-Methyl-3-oxosteroid + NADH + CO2 + H+ (R12361, EC 1.1.1.417)
3beta-Hydroxysteroid-4alpha-carboxylate + NAD+ <=> 3-Oxosteroid + NADH + CO2 + H+ (R12366, EC 1.1.1.170, 1.1.1.418)
3beta-Hydroxy-4beta,14alpha-dimethyl-9beta,19-cyclo-5alpha-ergost-24(24(1))-en-4alpha-carboxylate + NAD+ <=> Cycloeucalenone + NADH + CO2 + H+ (R12371, EC 1.1.1.418)
3beta-Hydroxyergosta-7,24(24(1))-dien-4alpha-carboxylate + NAD+ <=> Episterone + NADH + CO2 + H+ (R12375, EC 1.1.1.418)
4alpha-Carboxy-stigmasta-7,24(24(1))-dien-3beta-ol + NAD+ <=> Avenastenone + NADH + CO2 + H+ (R12376, EC 1.1.1.418)
2 Methanethiol + NAD+ <=> Dimethyl disulfide + NADH + H+ (R12457, EC 1.8.1.21)
(+)-cis,cis-Nepetalactol + NAD+ <=> (+)-cis,cis-Nepetalactone + NADH + H+ (R12483, EC 1.1.1.419)
cis-trans-Nepetalactol + NAD+ <=> Nepetalactone cis-trans-form + NADH + H+ (R12484, EC 1.1.1.419)
D-Apiofuranose + NAD+ <=> D-Apionolactone + NADH + H+ (R12502, EC 1.1.1.420)
D-Apionate + NAD+ <=> 3-Oxoisoapionate + NADH + H+ (R12503, EC 1.1.1.421)
Stachydrine + NADH + H+ + Oxygen <=> N-Methyl-L-proline + Formaldehyde + NAD+ + H2O (R12511, EC 1.14.13.247)
(6E)-8-Oxogeranial + NADH + H+ <=> (S)-8-Oxocitronellyl enol + NAD+ (R12517, EC 1.3.1.122)
(+)-(1S,2S)-Pseudoephedrine + NAD+ <=> (S)-2-(Methylamino)-1-phenylpropan-1-one + NADH + H+ (R12522, EC 1.1.1.422)
4-Amino-4-deoxyprephenate + NAD+ <=> 3-(4-Aminophenyl)pyruvate + NADH + CO2 + H+ (R12523, EC 1.3.1.121)
FMN-N5-oxide + NADH <=> FMN + H2O + NAD+ + H+ (R12539, EC 1.14.14.22, 1.14.99.46)
Uracil + Reduced FMN + Oxygen + NADH <=> Ureidoacrylate + H2O + FMN + NAD+ + H+ (R12544, EC 1.14.99.46)
Thymine + Reduced FMN + Oxygen + NADH <=> Methylureidoacrylate + H2O + FMN + NAD+ + H+ (R12546, EC 1.14.99.46)
5,10-Methylenetetrahydrofolate + tRNA containing uridine at position 54 + NADH + H+ <=> Tetrahydrofolate + tRNA containing ribothymidine at position 54 + NAD+ (R12548, EC 2.1.1.74)
Ephedrine + NAD+ <=> (S)-2-Methylamino-1-phenylpropan-1-one + NADH + H+ (R12560, EC 1.1.1.423)
NADH + ROOH + H+ <=> NAD+ + H2O + ROH (R12579, EC 1.11.1.26)
Levoglucosan + NAD+ <=> 3-Dehydrolevoglucosan + NADH + H+ (R12713, EC 1.1.1.425)
UDP-2-acetamido-4-dehydro-2,6-dideoxyglucose + NADH + H+ <=> UDP-2-acetamido-2,6-dideoxy-alpha-D-glucose + NAD+ (R12760, EC 1.1.1.426)
D-Glyceraldehyde 3-phosphate + Arsenate ion + NAD+ <=> 1-Arsono-3-phospho-D-glycerate + NADH (R12785, EC 1.2.1.107)
Coumarin + NADH + H+ <=> Dihydrocoumarin + NAD+ (R12838)
N(omega)-Methyl-L-arginine + 2 NADH + 2 H+ + 3 Oxygen <=> N(delta)-Hydroxy-N(omega)-methyl-N(omega)-nitroso-L-citrulline + 2 NAD+ + 3 H2O (R12921, EC 1.14.13.250)
N(omega)-Methyl-L-arginine + NADH + H+ + Oxygen <=> N(delta)-Hydroxy-N(omega)-methyl-L-arginine + NAD+ + H2O (R12922, EC 1.14.13.250)
N(delta)-Hydroxy-N(omega)-methyl-L-arginine + NADH + H+ + Oxygen <=> N(delta),N'(omega)-Dihydroxy-N(omega)-methyl-L-arginine + NAD+ + H2O (R12923, EC 1.14.13.250)
(8S)-8-Amino-7-oxononanoate + Protein lysine + NADH + H+ <=> [Protein]-N6-[(2S,3R)-2-amino-8-carboxyoctan-3-yl]-L-lysine + H2O + NAD+ (R12952, EC 2.6.1.121)
[Protein]-N6-[(2S,3R)-2-amino-8-carboxyoctan-3-yl]-L-lysine + CO2 + H2O + NAD+ <=> (7R,8S)-8-Amino-7-(carboxyamino)nonanoate + [Protein]-(S)-2-amino-6-oxohexanoate + NADH + H+ (R12953, EC 2.6.1.121)
(2R)-2-Hydroxy-4-(methylsulfanyl)butanoate + NAD+ <=> 4-Methylthio-2-oxobutanoic acid + NADH + H+ (R12964, EC 1.1.1.428)
alpha-L-Arabinopyranose + NAD+ <=> L-Arabinono-1,4-lactone + NADH + H+ (R12971, EC 1.1.1.376)
ATP + NAD+ <=> ADP + 3'-NADP+ (R12980, EC 2.7.1.236)
Adenine + NAD+ + H2O <=> 8-Hydroxyadenine + NADH + H+ (R12987, EC 1.17.1.4)
8-Hydroxyadenine + NAD+ + H2O <=> 2,8-Dihydroxyadenine + NADH + H+ (R12988, EC 1.17.1.4)
2-Hydroxyethanesulfonate + NAD+ <=> Sulfoacetaldehyde + NADH + H+ (R13009, EC 1.1.1.433)
Betaine + NADH + H+ + Oxygen <=> N,N-Dimethylglycine + NAD+ + Formaldehyde + H2O (R13016, EC 1.14.13.251)
Secondary-alkyl amine + NAD+ + H2O <=> Ketone + NADH + Ammonia + H+ (R13021, EC 1.4.1.28)
Androstan-3alpha,17beta-diol + NAD+ <=> Androsterone + NADH + H+ (R13039, EC 1.1.1.51, 1.1.1.-)
11alpha-Hydroxy-9,15-dioxoprostanoate + NAD+ <=> (13E)-11alpha-Hydroxy-9,15-dioxoprost-13-enoate + NADH + H+ (R13041, EC 1.3.1.48)
(R)-Lactate + 2 NAD+ + 2 Reduced ferredoxin <=> Pyruvate + 2 NADH + 2 Oxidized ferredoxin (R13049, EC 1.1.1.436)
(S)-Lactate + 2 NAD+ + 2 Reduced ferredoxin <=> Pyruvate + 2 NADH + 2 Oxidized ferredoxin (R13050, EC 1.1.1.436)
Taxifolin + NADH + H+ <=> 2-Hydroxy-1-(2,4,6-trihydroxyphenyl)-3-(3,4-dihydroxyphenyl)propan-1-one + NAD+ (R13070)
Dihydrokaempferol + NADH + H+ <=> 2-Hydroxy-1-(2,4,6-trihydroxyphenyl)-3-(4-hydroxyphenyl)propan-1-one + NAD+ (R13071)
Eriodictyol + NADH + H+ <=> 3-Hydroxyphloretin + NAD+ (R13072)
Naringenin + NADH + H+ <=> Phloretin + NAD+ (R13073)
(-)-3-exo-Hydroxycamphor + NAD+ <=> (-)-Bornane-2,5-dione + NADH + H+ (R13093, EC 1.1.1.327)
Propanoate + NAD+ <=> Acrylic acid + NADH + H+ (R13136, EC 1.3.1.125)
NADPH + NAD+ + H+ <=> NADP+ + NADH + H+ (R13176, EC 7.1.1.1)
(R)-Acetoin + CoA + NAD+ <=> Acetaldehyde + Acetyl-CoA + NADH + H+ (R13177, EC 2.3.1.190)
Enzyme N6-(lipoyl)lysine + NAD+ + H2O <=> [Lipoyl-carrier protein]-L-lysine + 2''-O-Lipoyl-ADP-D-ribose + Nicotinamide (R13186, EC 2.3.1.313)
3 ATP + NADPH + 3 CO2 + HCO3- + NADH + 4 Reduced ferredoxin + Hydroquinone + 6 H+ <=> 3 ADP + NADP+ + Oxaloacetate + 3 Orthophosphate + NAD+ + 4 Oxidized ferredoxin + Quinone + H2O (R13206)
3 ATP + NADPH + 4 CO2 + NADH + 4 Reduced ferredoxin + Hydroquinone + 6 H+ <=> 2 ADP + AMP + NADP+ + Oxaloacetate + 2 Orthophosphate + Diphosphate + NAD+ + 4 Oxidized ferredoxin + Quinone (R13207)
ATP + 2 NADPH + 2 CO2 + CoA + NADH + 2 Reduced ferredoxin + 5 H+ <=> ADP + 2 NADP+ + Acetyl-CoA + Orthophosphate + NAD+ + 2 Oxidized ferredoxin + 2 H2O (R13208)
4 ATP + 5 NADPH + 2 HCO3- + CoA + NAD+ + 4 H+ <=> 2 ADP + 2 AMP + 5 NADP+ + Acetyl-CoA + 2 Orthophosphate + 2 Diphosphate + NADH + H2O (R13211)
5alpha-Pregnan-17alpha-ol-3,20-dione + NADH + H+ <=> 5alpha-Pregnane-3alpha,17alpha-diol-20-one + NAD+ (R13216, EC 1.1.1.239, 1.1.1.357)
5alpha-Androstane-3,17-dione + NADH + H+ <=> Dihydrotestosterone + NAD+ (R13221, EC 1.1.1.51)
3 ATP + NADPH + 3 CO2 + HCO3- + 2 NADH + 4 Reduced ferredoxin + 7 H+ <=> 3 ADP + NADP+ + Oxaloacetate + 3 Orthophosphate + 2 NAD+ + 4 Oxidized ferredoxin + H2O (R13222)
2-epi-5-epi-Valiolone + NAD+ <=> Demethylgadusol + NADH + H+ (R13233, EC 1.3.1.126)
Acetyl-CoA + n Malonyl-CoA + n NADPH + n NADH + 2n H+ <=> Very-long-chain acyl-CoA + n CoA + n CO2 + n NADP+ + n NAD+ + n H2O (R13255, EC 2.3.1.-)
Long-chain acyl-[acyl-carrier protein] + NAD+ <=> Long-chain trans-2-enoyl-[acyl-carrier protein] + NADH + H+ (R13261, EC 1.3.1.118)
Very-long-chain acyl-[acyl-carrier protein] + NAD+ <=> Very-long-chain trans-2-enoyl-[acyl-carrier protein] + NADH + H+ (R13265, EC 1.3.1.118)
Ultra-long-chain mono-unsaturated acyl-[acyl-carrier protein] + NAD+ <=> Ultra-long-chain mono-unsaturated trans-2-enoyl-[acyl-carrier protein] + NADH + H+ (R13269, EC 1.3.1.118)
Ultra-long-chain di-unsaturated acyl-[acyl-carrier protein] + NAD+ <=> Ultra-long-chain di-unsaturated trans-2-enoyl-[acyl-carrier protein] + NADH + H+ (R13273, EC 1.3.1.118)
cis-4-Hydroxycyclohexane-1-carboxylate + NAD+ <=> 4-Oxocyclohexanecarboxylate + NADH + H+ (R13283, EC 1.1.1.438)
Polyprenol + NAD+ <=> ditrans,polycis-Polyprenal + NADH + H+ (R13402, EC 1.1.1.441)
2-Polyprenyl-3-methyl-6-methoxy-1,4-benzoquinone + NADH + Oxygen <=> 2-Polyprenyl-3-methyl-5-hydroxy-6-methoxy-1,4-benzoquinone + NAD+ + H2O (R13408, EC 1.14.13.253)
S-Adenosyl-L-methionine + NAD+ <=> 5'-Methylthioadenosine + (4aR,7S)-2-(Adenosyl(5')diphospho(5)ribosyl)-7-amino-4-carbamoyl-4a,5,6,7-tetrahydro-2H-cyclopenta[c]pyridine-7-carboxylate (R13435, EC 2.5.1.161)
24-Hydroxy-3-oxocholest-4-en-26-oyl-CoA + NAD+ <=> 3,24-Dioxocholest-4-en-26-oyl-CoA + NADH + H+ (R13466, EC 1.1.1.-)
(22S)-Hydroxy-3-oxochol-4-en-24-oyl-CoA + NAD+ <=> 3,22-Dioxochol-4-en-24-oyl-CoA + NADH + H+ (R13470, EC 1.1.1.-)
Long-chain acyl-CoA + 2 NADH + 2 H+ <=> Long-chain alcohol + 2 NAD+ + CoA (R13539, EC 1.2.1.108)
Sulfoacetaldehyde + NAD+ + CoA <=> Sulfoacetyl-CoA + NADH + H+ (R13565)
6-Sulfo-alpha-D-quinovose + NAD+ <=> 6-Deoxy-6-sulfo-D-glucono-1,5-lactone + NADH + H+ (R13567, EC 1.1.1.390)
6-Sulfo-beta-D-quinovose + NAD+ <=> 6-Deoxy-6-sulfo-D-glucono-1,5-lactone + NADH + H+ (R13568, EC 1.1.1.390)
3-Oxopropane-1-sulfonate + NADH + H+ <=> 3-Hydroxypropane-1-sulfonate + NAD+ (R13571, EC 1.1.1.-)
3-Oxopropane-1-sulfonate + CoA + NAD+ <=> 3-Sulfopropionyl-CoA + NADH + H+ (R13573, EC 1.2.1.-)
2-Oxo-3-hydroxypropane-1-sulfonate + NADH + H+ <=> (R)-2,3-Dihydroxypropane-1-sulfonate + NAD+ (R13575, EC 1.1.1.-)

Pathways
Oxidative phosphorylation (map00190)
Thiamine metabolism (map00730)
Nicotinate and nicotinamide metabolism (map00760)
Drug metabolism - other enzymes (map00983)
Metabolic pathways (map01100)
Biosynthesis of cofactors (map01240)
Efferocytosis (map04148)
AMPK signaling pathway (map04152)
Longevity regulating pathway (map04211)
Longevity regulating pathway - worm (map04212)
Aldosterone synthesis and secretion (map04925)
Alcoholic liver disease (map04936)
Vitamin digestion and absorption (map04977)
Chemical carcinogenesis - reactive oxygen species (map05208)

Modules
NAD biosynthesis, aspartate => quinolinate => NAD (M00115)
NADH:ubiquinone oxidoreductase, mitochondria (M00142)
NADH dehydrogenase (ubiquinone) Fe-S protein/flavoprotein complex, mitochondria (M00143)
NADH:quinone oxidoreductase, prokaryotes (M00144)
NAD(P)H:quinone oxidoreductase, chloroplasts and cyanobacteria (M00145)
NADH dehydrogenase (ubiquinone) 1 alpha subcomplex (M00146)
NADH dehydrogenase (ubiquinone) 1 beta subcomplex (M00147)
Thiamine biosynthesis, archaea, AIR (+ NAD+) => TMP/TPP (M00896)
Thiamine biosynthesis, plants, AIR (+ NAD+) => TMP/thiamine/TPP (M00897)
Thiamine biosynthesis, pyridoxal-5P => TMP/thiamine/TPP (M00898)
NAD biosynthesis, tryptophan => quinolinate => NAD (M00912)

Networks
Lysine degradation (nt06036)
Efferocytosis (nt06535)

Classification
Compounds with biological roles > Vitamins and cofactors > Cofactors > Coenzymes

Comment
Same as: D00002

Cross-references
CAS: 53-84-9
PubChem: 3305
ChEBI: 15846
KNApSAcK: C00007256
PDB-CCD: NAD[PDBj] NAJ[PDBj]
J-GLOBAL: J136.554A
